SdhR regulon
Acidovorax avenae subsp. citrulli AAC00-1, RegPrecise 3

Biological process: Tricarboxylic acid cycle
Regulator family: GntR/Others
Regulator locus tag: Aave_2205
Regulog: SdhR - Comamonadaceae
Regulator type: Transcription factor
Size: 13 genes in 3 operons
Method: comparative genomics reconstruction; positions are relative to the first gene's start codon

Regulated operons:
Operon mdh-tam-citE-Aave_2209-acnB
  Site: CATCATATCTTATATAAGACATAAGA at -156 (score 7)
  mdh (Aave_2206): Malate dehydrogenase (EC 1.1.1.37)
  tam (Aave_2207): Trans-aconitate 2-methyltransferase (EC 2.1.1.144)
  citE (Aave_2208): Citrate lyase beta chain (EC 4.1.3.6)
  Aave_2209: hypothetical protein
  acnB (Aave_2210): Aconitate hydratase (EC 4.2.1.3)
Operon sdhR-sdhC-sdhD-sdhA-sdhB-COG2938-gltA
  Site: TCTTATGTCTTATATAAGATATGATG at -20 (score 7)
  sdhR (Aave_2205): Transcriptional regulator of TCA cycle, GntR family
  sdhC (Aave_2204): Succinate dehydrogenase cytochrome b-556 subunit
  sdhD (Aave_2203): Succinate dehydrogenase hydrophobic membrane anchor protein
  sdhA (Aave_2202): Succinate dehydrogenase flavoprotein subunit (EC 1.3.99.1)
  sdhB (Aave_2201): Succinate dehydrogenase iron-sulfur protein (EC 1.3.99.1)
  COG2938 (Aave_2200): succinate dehydrogenase iron-sulfur subunit
  gltA (Aave_2199): Citrate synthase (si) (EC 2.3.3.1)
Operon aceA
  Site: TTTTATGTCTTATATAAGACATAAGA at -115 (score 7.5)
  aceA (Aave_2860): Isocitrate lyase (EC 4.1.3.1)
